Kinetic measurements of one enzymatic reaction
Bacillus subtilis: enzyme, mdxE (O06989). Source: Maltose and maltodextrin utilization by Bacillus subtilis (PMID 16707683).
  forward direction

Reaction: Maltose + MdxE <-> MdxE-ligand complex (SABIO-RK)